2,2'-dihydroxyketocarotenoids biosynthesis

Organisms with evidence: Brevundimonas aurantiaca, Brevundimonas sp. NBRC 101024
Source: MetaCyc
The source copy stores no step order; order and directions below are inferred from shared metabolites.

Identifier: PWY-7637
Pathway class: C40 Carotenoid Biosynthesis; Metabolic Clusters
Expected taxonomic range: Pseudomonadota; Bacteria

Reaction steps:
1. (3S,3'S)-astaxanthin + NADH + H+ + oxygen => 2-hydroxyastaxanthin + NAD+ + H2O (EC 1.14.13.-; RXN-16436)
   enzyme: astaxanthin 2-hydroxylase [Brevundimonas aurantiaca], encoded by crtG (Q0GXS3)
   enzyme: astaxanthin 2-hydroxylase [Brevundimonas sp. SD212], encoded by crtG (Q4W8A9)
2. 2-hydroxyastaxanthin + NADH + H+ + oxygen => 2,3,2',3'-tetrahydroxy-β,β-carotene-4,4'-dione + NAD+ + H2O (EC 1.14.13.-; RXN-16437)
   enzyme: 2-hydroxyastaxanthin 2'-hydroxylase [Brevundimonas aurantiaca], encoded by crtG (Q0GXS3)
3. canthaxanthin + NADH + H+ + oxygen => 2-hydroxycanthaxanthin + NAD+ + H2O (EC 1.14.13.-; RXN-16442)
   enzyme: canthaxanthin 2-hydroxylase [Brevundimonas sp. SD212], encoded by crtG (Q4W8A9)
4. 2-hydroxycanthaxanthin + NADH + H+ + oxygen => 2,2'-dihydroxycanthaxanthin + NAD+ + H2O (EC 1.14.13.-; RXN-16443)
   enzyme: 2-hydroxycanthaxanthin 2'-hydroxylase [Brevundimonas sp. SD212], encoded by crtG (Q4W8A9)
5. adonixanthin + NADH + H+ + oxygen => 2-hydroxyadonixanthin + NAD+ + H2O (EC 1.14.13.-; RXN-16439)
   enzyme: adonixanthin 2-hydroxylase [Brevundimonas sp. SD212], encoded by crtG (Q4W8A9)
   enzyme: adonixanthin 2-hydroxylase [Brevundimonas aurantiaca], encoded by crtG (Q0GXS3)
6. 2-hydroxyadonixanthin + NADH + H+ + oxygen => 2,3,2',3'-tetrahydroxy-β,β-caroten-4-one + NAD+ + H2O (EC 1.14.13.-; RXN-16440)
   enzyme: 2-hydroxyadonixanthin 2'-hydroxylase [Brevundimonas aurantiaca], encoded by crtG (Q0GXS3)
   enzyme: 2-hydroxyadonixanthin 2'-hydroxylase [Brevundimonas sp. SD212], encoded by crtG (Q4W8A9)

Genes (1): crtG
